Biochemical reactions of the carotenoid pathway (Colasuonno et al., 2019)
Содержание желтых пигментов в зерне твердой пшеницы (Triticum durum Desf.): биосинтез, генетический контроль, маркерная селекция. P.N. Malchikov, et al. Vavilovskii Zhurnal Genet Selektsii. 2020 Aug;24(5):501-511. PMC7716578, F1

The main components of the biosynthetic pathway are shown in black; all enzymes involved in carotenoid synthesis, in blue; enzymes of the dioxygenase group involved in carotenoid metabolism in growing plants under stress and accumulating hormone-like ingredients – abscisic acid and strigolactones – in red.

Text mining of the figure suggests these Homo sapiens genes: SLC26A4
